Target: neuraminidase 2
Class: enzyme
Family: Hydrolases & Lipases
Genes: human NEU2; mouse Neu2; rat Neu2

Ligands:
compound 13c [PMID: 30457869] (inhibitor, inhibition; pIC50 5.4; human; PMID 30457869)
compound 13c [PMID: 30457869] (inhibitor, inhibition; pKi 5.7; human; PMID 30457869)
compound 22 [PMID: 30457869] (inhibitor, inhibition; pKi 5.9; human; PMID 30457869)
compound 22 [PMID: 30457869] (inhibitor, inhibition; pIC50 5.7; human; PMID 30457869)